MNXR157144: Exchange of ThrGlntyr

Reaction: Threonyl-Glutaminyl-Tyrosine [side 1] = Threonyl-Glutaminyl-Tyrosine [side 2]
Mass and charge balanced. Transport between compartments.
Compounds:
- Threonyl-Glutaminyl-Tyrosine (MNXM744910; biggM:thrglntyr), C18H26N4O7, charge 0, SMILES C[C@@H](O)[C@@H](N)C(=O)N[C@@H](CCC(N)=O)C(=O)N[C@H](CC1=CC=C(O)C=C1)C(=O)O

The same reaction in each source database:
- BiGG EX_thrglntyr_e (Exchange of ThrGlntyr): Threonyl-Glutaminyl-Tyrosine [model boundary] = Threonyl-Glutaminyl-Tyrosine [extracellular]
